superpathway of L-lysine, L-threonine and L-methionine biosynthesis II

18 reactions in ModelSEED biochemistry, ordered through shared intermediates.

1. ATP:L-aspartate 4-phosphotransferase (rxn00337): ATP + L-Aspartate <=> ADP + 4-Phospho-L-aspartate. EC 2.7.2.4; dG'0 4.6 +/- 0.0 kcal/mol (openTECR)
2. L-Aspartate-4-semialdehyde:NADP+ oxidoreductase (phosphorylating) (rxn01643): NADP + Phosphate + L-Aspartate4-semialdehyde <=> NADPH + H+ + 4-Phospho-L-aspartate. EC 1.2.1.11; dG'0 -2.1 +/- 1.0 kcal/mol (openTECR)
3. ATP:L-homoserine O-phosphotransferase (rxn01300): ATP + L-Homoserine <=> ADP + H+ + O-Phospho-L-homoserine. EC 2.7.1.39
4. O-phospho-L-homoserine phosphate-lyase (adding water;L-threonine-forming) (rxn01069): H2O + O-Phospho-L-homoserine => Phosphate + L-Threonine. EC 4.2.3.1, 4.2.99.2; dG'0 -6.9 +/- 0.7 kcal/mol (eQuilibrator)
5. L-Homoserine:NAD+ oxidoreductase (rxn01301): NAD + L-Homoserine <=> NADH + H+ + L-Aspartate4-semialdehyde. EC 1.1.1.3; dG'0 2.8 +/- 0.0 kcal/mol (openTECR)
6. L-Aspartate-4-semialdehyde hydro-lyase (adding pyruvate and cyclizing) (rxn01644): Pyruvate + L-Aspartate4-semialdehyde => 2 H2O + H+ + Dihydrodipicolinate. EC 4.2.1.52
7. L-homoserine:NADP+ oxidoreductase (rxn01302): NADP + L-Homoserine <=> NADPH + H+ + L-Aspartate4-semialdehyde. EC 1.1.1.3; dG'0 3.6 +/- 1.1 kcal/mol (openTECR)
8. L-aspartate-4-semialdehyde hydro-lyase [adding pyruvate and cyclizing; (2S,4S)-4-hydroxy-2,3,4,5-tetrahydrodipicolinate-forming] (rxn40037): Pyruvate + L-Aspartate4-semialdehyde => H2O + H+ + (2S,4S)-4-Hydroxy-2,3,4,5-tetrahydrodipicolinate. EC 4.3.3.7
9. LL-2,6-Diaminoheptanedioate 2-epimerase (rxn01974): LL-2,6-Diaminopimelate <=> meso-2,6-Diaminopimelate. EC 5.1.1.7; dG'0 -0.4 +/- 0.0 kcal/mol (openTECR)
10. meso-2,6-diaminoheptanedioate carboxy-lyase (L-lysine-forming) (rxn00313): H+ + meso-2,6-Diaminopimelate => CO2 + L-Lysine. EC 4.1.1.20
11. LL-2,6-diaminoheptanedioate:2-oxoglutarate aminotransferase (rxn07441): 2-Oxoglutarate + LL-2,6-Diaminopimelate => H2O + L-Glutamate + H+ + tetrahydrodipicolinate. EC 2.6.1.83
12. unnamed reaction (rxn44123): H2O + tetrahydrodipicolinate + NAD-P-OR-NOP <=> H+ + (2S,4S)-4-Hydroxy-2,3,4,5-tetrahydrodipicolinate + NADH-P-OR-NOP. EC 1.17.1.8
13. homoserine dehydrogenase (rxn19904): L-Homoserine + NAD-P-OR-NOP <=> H+ + L-Aspartate4-semialdehyde + NADH-P-OR-NOP. EC 1.1.1.3
14. unnamed reaction (rxn44493): NH3 + Pyruvate => H2O + 2-iminopropanoate
15. unnamed reaction (rxn41492): Dehydroalanine <=> 2-iminopropanoate. dG'0 0.0 +/- 0.0 kcal/mol (eQuilibrator)
16. CYSPH-RXN.c (rxn19343): L-Cysteine + O-Phospho-L-homoserine => Phosphate + L-Cystathionine. EC 2.5.1.-
17. unnamed reaction (rxn42332): L-Cystathionine <=> Homocysteine + Dehydroalanine
18. tetrahydropteroyltriglutamate methyltransferase (rxn19900): Homocysteine + 5-Methyltetrahydropteroyltri-L-glutamate => L-Methionine + tetrahydropteroyl tri-L-glutamate. EC 2.1.1.14

Classes: Proteinogenic Amino Acid Biosynthesis; Amino Acid Biosynthesis

Contains: L-homoserine biosynthesis; L-lysine biosynthesis VI; L-methionine biosynthesis II (plants); L-threonine biosynthesis